Organism: Homo sapiens
Type: enzyme
EC: 3.4.21.26
Location: Cytoplasm
General function: Involved in serine-type endopeptidase activity
Specific function: Cleaves peptide bonds on the C-terminal side of prolyl residues within peptides that are up to approximately 30 amino acids long
Domains: Peptidase_S9 (PF00326), Peptidase_S9_N (PF02897)

## Associated metabolites
Oxytocin; Prolyl

## Gene Ontology
Function: endopeptidase activity; serine-type peptidase activity; serine hydrolase activity; serine-type endopeptidase activity; catalytic activity; peptidase activity, acting on l-amino acid peptides; peptidase activity; hydrolase activity
Process: macromolecule metabolic process; metabolic process; proteolysis; protein metabolic process

## References
PMID 14574404, PMID 15489334, PMID 19608861, PMID 7959018, PMID 8089089, PMID 7588785

Protein: Prolyl endopeptidase (gene PREP, UniProt P48147, HMDBP10681, locus 6q22); also called PE, Post-proline cleaving enzyme